Cephaloridine
Rattus norvegicus, Comparative Toxicogenomics Database, MeSH D002509

Cephaloridine results in increased expression of mRNA:
- Aadac, Abcb1b, Abcc2, Acot9, Adgre1, Adora2a, Adra1d, Akr1b15, Akr1c8, Alas1, Aldh3a1, Aldh3b1, Amigo2, Ampd1, Ampd3, Angptl4, Anxa7, Apoa4, Apob, Apoc2, Arid5a, Asf1b, Asns, Atad1, Atad2, Atl1, Atp12a, Bag3, Bak1, Bard1, Batf, Bex1, Bex4, Bhlhe41, Birc3, Blvrb, Bpi, Brip1, Bsnd, C10h16orf89, C1qtnf1, C6, Cacna1h, Cacng3, Calb1, Camkv, Cfap263, Ccl17, Ccl19, Ccl20, Ccl28, Ccne1, Ccne2, Cd72, Cd86, Cdc45, Cdc6, Cdt1, Ceacam16, Cenpk, Cenpq, Chaf1a, Chaf1b, Chek1, Chtf18, Cldn14, Col7a1, Cpt1b, Crabp1, Cry1, Cxcl10, Cxcl13, Cxcl14, Cyp1b1, Cyp7b1, Dctpp1, Dctpp1-ps2, Ddit4l, Ddx39a, Dhrs2l1, Dlgap1, Dnase1l3, Dnph1, Donson, Dpf1, Dscc1, Dsg2, Dtx4, Dusp9, E2f8, Elf3, Emb, Enc1, Eno2, Entrep1, Exo1, Fancd2, Fbln1, Fbp2, Fbxo5, Fcgr2a, Fcgr2b, Fcgr3a, Fcnb, Fen1, Fgb, Fgf17, Fgl2, Fhdc1, Foxq1, G6pd, Galnt13, Garin4, Gda, Gins2, Gins4, Glycam1, Gmnn, Gna14, Gpnmb, Gpr19, Gpx2, Gstp1, H1f1, Haus8, Havcr1, Hck, Hebp1, Hebp2, Hells, Hepacam2, Hmx3, Hnrnpa1, Hnrnpa1-ps28, HSD3B, Hsd3b1, Hsp90aa1, Hspa1a, Hspa1b, Hsph1, Htatip2, Htr5b, Icam1, Ifitm10, Ifitm6, Il18, Itpka, Itpkb, Kcnh1, Kctd1 (PMID 18500788)
- Kgd4, Kntc1, Lamb3, Lgals2, Lgals3, Lig1, Lratd1, Mapk8ip3, Masp2, Mcm2, Mcm3, Mcm5, Mcm6, Mcm7, Mcm8, Mmp12, Mmp16, Mnd1, Mthfd1l, Mthfd2, Myom3, Nek6, Nfil3, Ngfr, Nhp2, Ninj2, Nipsnap3b, Nop56, Nr1d1, Nrm, NUDT10, Nudt11, Oprl1, Or10j3b, Or2w6, Or52b2, Orc6, Osmr, Oxgr1, Padi6, Palb2, Pask, Pclaf, Pcna, Pipox, Pir, Pkmyt1, Pla1a, Plek2, Pola2, Pold1, Pole, Ppa1, Ppm1j, Prim1, Prkar1b, Ptgr1, Ptprn2, Ptrh1, Pvr, Rad18, Rbp2, Recql4, Rfc3, Rfc4, Rgs11, Rhcg, Rhpn2, Rnd1, Rnf227, Rpl23a, Rpl23al1, Rpl23a-ps6, Rxrg, Scgb3a1, Scgb3a2, Sct, Sectm1a, Sh2b2, Sh3bp2, Siglecf, Slc15a3, Slc1a5, Slc35d2, Slc39a4, Slc41a2, Slc46a3, Slc5a3, Slc7a10, Slc7a5, Slpi, Smyd1, Snapc2, Spetex2b, Spetex2d, Sphk1, Stat3, Stk35, Sult4a1, Sytl5, Tac3, Tcf19, Tfrc, Ticrr, Timeless, Timp1, Tlr2, Tmem163, Tmem270, Tmem63c, Tnfrsf12a, Tnfrsf1a, Tns4, Tonsl, Tph1, Trib3, Trpc6, Tsx, Ttc39a, Ttll2, Tubb3, Tubb6, Tyms, Ubd, Ube2l6, Ubl7, Uchl1, Ugt1a2, UGT1A6, Ugt2b35, Ugt2b37, Ugt2b15, Ugt2b7, Uhmk1, Uhmk1l1, Upp1, Vcam1, Vpreb3, Wdhd1, Zfp367, Zfp36l3 (PMID 18500788)
- Akr1b1, Akr1d1, Calr, Canx, Cited2, Cyb5a, Eef2, Eif4h, Gadd45a, Gsr, Gsta2, Gsta5, Gstm1, Hmox1, Jun, Junb, Map3k1, Met, Nqo1, Pdia4, Psmb4, Ptbp1 (PMID 18172885)

Cephaloridine results in decreased expression of mRNA:
- Aass, Acmsd, Acot5, Acsm5, Adam8, Aftph, Amer2, Anln, Anxa13, Apcs, Apold1, Arfgef3, Arhgap35, Ash1l, Atf3, Atp11c, Aurkb, B3galt2, B3gnt7, Btg2, Bub1b, C5, Calb2, Ccl3, Ccl4, Ccn2, Ccna2, Ccnb1, Ccnb2, Cd52, Cdca2, Cdk1, Cdkl1, Cdkn1a, Cdkn1b, Ces1e, Ces2g, Cesl1, Chd4, Chd6, Chst7, Cilp, Ckap2, Clstn2, Cmip, Cndp1, Col4a4, Crebbp, Cxcl1, Cxxc4, Cyp24a1, Cyp2c11, Ddc, Ddit4, Ddx6, Decr2, Dnah7, Dnah9, Dusp7, Edrf1, Egr1, Egr2, Eme1, Espl1, F13b, Fam111a, Filip1, Folh1, Fos, Foxe1, Fyco1, G6pc1, Ganc, Gba3, Gdf15, Gfra2, Gpr135, Gria3, Gxylt1, Hadh, Hjv, Hlx, Hmgcs2, Hrg, Hsd17b2, Idi2l3, Ier3, Il1b, Il20ra, Inhbb, Jade2, Junb, Kbtbd11, Kcnj15, Kif18a, Kif2c, Klf7, Klhl25, Knstrn, Lama2, Lars1, Lcor, Lect2, Lhx3, Lmnb1, Lrrn3, Maf, Mesp1, Mgll, Mki67, Mns1, Mpst, Mpv17l, Ncor2, Nfkbiz, Nme4, Or13l2, Or14a258, Or52k1, Or52z12, Osbpl8, Pbk, Pcdh7, Pcdh9, Pck1, Pfn3, Pkhd1, Plekha5, Plk1, Ppp1r15a, Prc1, Prodh2, Prrx1, Prss35, Ptpn11, Ptprb, Rab11fip3, Rab31, Rbsn, Rdh16, Rgn, Rhobtb1, Rida, Rpl32l4, Rrm2, Runx1t1, Selenop, Sema4c, Septin10, Shroom4 (PMID 18500788)
- Ska1, Slc16a12, Slc16a14, Slc22a23, Slc22a5, Slc4a4, Slc7a7, Slc8a1, Socs3, Spink1, Srpra, Stra6, Sult1c2, Sult1c2a, Surf6, Susd2, Syne1, Syne2, Tbx3, Tcf12, Tmem252, Tmem86a, Tns1, Top2a, Tril, Ttk, Ube2c, Usp24, Zc3h13, Zdhhc18, Zfand2a (PMID 18500788)
- Cdc42, Map3k12, Mt1a, Nfkbia (PMID 18172885)

Cephaloridine affects the expression of mRNA:
- Aldoa, Bcl2l1, Dusp6 (PMID 18172885)

Cephaloridine results in increased activity of protein:
- Mapk1, Mapk3 (PMID 16154539)

Cephaloridine results in increased phosphorylation of protein:
- Mapk1, Mapk3 (PMID 16272694)

Cephaloridine affects the activity of protein:
- Rb1, Rela (PMID 18500788)

Cephaloridine affects the expression of protein:
- Cat (PMID 9933756)

Interactions in context:
- Thymic Factor, Circulating inhibits the reaction [Cephaloridine results in increased phosphorylation of MAPK1 protein] (PMID 16272694)
- Thymic Factor, Circulating inhibits the reaction [Cephaloridine results in increased phosphorylation of MAPK3 protein] (PMID 16272694)
- SLC22A6 protein results in increased import of Cephaloridine (PMID 10594788)

Effects on cell and tissue processes:
- alpha-Tocopherol inhibits the reaction [Cephaloridine results in increased membrane lipid catabolic process], in Kidney Cortex (PMID 4012797)
- Catechin inhibits the reaction [Cephaloridine results in increased membrane lipid catabolic process], in Kidney Cortex (PMID 17581687)
- Cephaloridine results in increased membrane lipid catabolic process, in Kidney Cortex (PMID 17581687, 4012797)
- Cephaloridine results in increased membrane lipid catabolic process, in Kidney Cortex, Cells (PMID 6845359)
- [Cephaloridine results in increased membrane lipid catabolic process] which results in increased abundance of Glutathione Disulfide, in Kidney Cortex, Cells (PMID 6845359)
- cobaltous chloride inhibits the reaction [Cephaloridine results in increased membrane lipid catabolic process], in Kidney Cortex (PMID 4012797)
- N,N'-diphenyl-4-phenylenediamine inhibits the reaction [Cephaloridine results in increased membrane lipid catabolic process], in Kidney Cortex (PMID 4012797)
- Probenecid inhibits the reaction [Cephaloridine results in increased membrane lipid catabolic process], in Kidney Cortex (PMID 4012797)
- Vitamin E inhibits the reaction [Cephaloridine results in increased membrane lipid catabolic process], in Kidney Cortex (PMID 17581687)
